Reaction: alpha-D-glucose + 2-butenyl-thiohydroximate-O-sulfate = gluconapin + H2O
Mass and charge balanced.
Compounds:
- alpha-D-glucose (MNXM1105027; chebi:17925), C6H12O6, charge 0, SMILES OC[C@H]1O[C@H](O)[C@H](O)[C@@H](O)[C@@H]1O
- 2-butenyl-thiohydroximate-O-sulfate (MNXM14528; metacycM:CPD-12140), C5H8NO4S2, charge -1, SMILES C=CCC/C(S)=N/OS(=O)(=O)[O-]
- gluconapin (MNXM740886; chebi:5411), C11H18NO9S2, charge -1, SMILES C=CCC/C(=N/OS(=O)(=O)[O-])S[C@@H]1O[C@H](CO)[C@@H](O)[C@H](O)[C@H]1O
- H2O (WATER; mnx:WATER), H2O, charge 0, SMILES [H]O[H]

The same reaction in each source database:
- ModelSEED: H2O + Gluconapin = H+ + alpha-D-Glucose + 3-butenyl-thiohydroximate-O-sulfate

Names: RXN-11182.c; RXN-11182.r; thioglucosidase
EC numbers: 3.2.1.147 (thioglucosidase)
Source identifiers: ModelSEED rxn21467, ModelSEED rxn37704
MetaNetX MNXR175951
